Biochemical pathways for LTM formation in associative olfactory conditioning
Critical role of nitric oxide-cGMP cascade in the formation of cAMP-dependent long-term memory. Yukihisa Matsumoto, et al. Learn Mem. 2006 Jan;13(1):35-44. PMC1360131, F7

A model of biochemical pathways for LTM formation in associative olfactory conditioning. The model is proposed on the basis of the present findings in crickets and some documented findings in fruitflies (see text). Multiple-trial conditioning activates the NO-cGMP pathway, and this in turn activates the adenylyl cyclase (AC)-cAMP-PKA-CREB (cAMP-responsive element-binding protein) signaling pathway via the CNG channel and calcium-calmodulin, resulting in protein synthesis-dependent LTM formation. (CAM) Calmodulin; (Arg) arginine; (Gs) receptor; (R)-coupled G-protein.
